Subunit: BARHL2
Organism: Homo sapiens

Complexes listed under this subunit:
- BARHL2 x6 [PDB; PDB:8pnc, PDB:8pm5, PDB:8pm7, PDB:8r7f, PDB:8pmv, PDB:8r7z, PDB:8pn4, PDB:8pmc]